Pathway: N-acetylmuramate degradation
Organism: Serratia proteamaculans (strain 568)

Class: Amino-sugar metabolism

Member: N-acetylmuramic acid 6-phosphate etherase, gene murQ (Spro_3661), UniProt A8GI17, EC 4.2.1.126
  N-acetyl-D-muramate 6-phosphate + H2O = N-acetyl-D-glucosamine 6-phosphate + (R)-lactate [RHEA:26410]
  Function: Specifically catalyzes the cleavage of the D-lactyl ether substituent of MurNAc 6-phosphate, producing GlcNAc 6-phosphate and D-lactate. Together with AnmK, is also required for the utilization of anhydro-N-acetylmuramic acid (anhMurNAc) either imported from the medium or derived from its own cell wall murein, and thus plays a role in cell wall recycling.
  Evidence for the pathway: by sequence model
